Organism: Homo sapiens
Category: Metabolite Pathway / Drug Action

Description:
Rolitetracycline, a broad-spectrum tetracycline antibiotic, is used for treatment when higher concentrations are required. Rolitetracycline passively diffuses through porin channels into bacterial cells and binds to the 30S ribosomal subunit. By binding to 30S subunit which prevents tRNA binding to mRNA ribosome complex and disrupting protein synthesis. Milk and dairy products should be avoided in order to optimize the absorption of rolitetracycline.

Compounds and other labels in the diagram:
Amino acids; Bacterial Ribosome; Rolitetracycline

References:
PMID 8578898, PMID 14066734, PMID 4192321

Pathway: Rolitetracycline Action Pathway (new) (SMP0126756, PW128360)